Relations of Homo sapiens OCIAD2 in Comparative Toxicogenomics Database, through Pathway Commons
Pathway Commons computed the links between genes from records about chemicals. Many just mean that two genes share a chemical or a treatment in the cited papers.

OCIAD2 has its expression controlled by INS [PMID 28628672]; NOG [PMID 27188386].
OCIAD2 has its state changed by AQP7 [PMID 11972053, 32406909]; AQP9 [PMID 11972053, 19341753, 32406909]; AS3MT [PMID 28537708, 32406909]; CTSL [PMID 23968587, 32406909]; GSTO1 [PMID 16930657, 32406909]; PNP [PMID 12928150, 19248796, 32406909]; SLCO1B1 [PMID 16479312, 32406909].
OCIAD2 is affected by 17beta-estradiol [PMID 23019147]; 2-methylcholine [PMID 21179406]; 2-palmitoylglycerol [PMID 37199045]; 3-isobutyl-1-methyl-7H-xanthine [PMID 28628672]; 5-aza-2'-deoxycytidine [PMID 23300844]; acrolein [PMID 32699268]; aflatoxin B1 [PMID 27153756]; alpha-pinene [PMID 32699268]; arsenite(3-) [PMID 32406909]; belinostat [PMID 27188386]; benzo[a]pyrene [PMID 27901495]; bisphenol A [PMID 28628672, 37567409]; carbamazepine [PMID 25979313]; chloropicrin [PMID 26352163]; cisplatin [PMID 23300844]; cyclosporin A [PMID 19770486, 20106945]; dexamethasone [PMID 28628672]; diuron [PMID 35967413]; dorsomorphin [PMID 27188386]; hydralazine [PMID 17183730]; hydrogen peroxide [PMID 20044591]; indometacin [PMID 28628672]; ivermectin [PMID 32959892]; methylmercury chloride [PMID 28001369]; ozone [PMID 32699268].
OCIAD2 is affected by paracetamol [PMID 21420995, 29067470]; perfluorooctanoic acid [PMID 37738295]; phenylmercury acetate [PMID 26272509, 27188386]; potassium chromate [PMID 22714537]; progesterone [PMID 21540246]; sunitinib [PMID 31533062]; valproic acid [PMID 17183730, 29154799]; volatile organic compound [PMID 32699268].
OCIAD2 is in a complex with G3BP1.